OptFlux repository model iCyc792: Biotin metabolism
Organism: an organism that the file does not name
3 reactions and 3 genes.
The model file names no subsystems; reactions are grouped by the subsystem or pathway that their identifiers have in BiGG, VMH, KEGG or MetaCyc, so a group may be only a fragment of its pathway.

1. Biotin:CoA ligase (AMP-forming), EC 6.3.4.15
   H+ + ATP + BIOT -> PPi + Biotinyl-5-AMP  (cytosol)
   Genes: PCC7424_0566

2. 7,8-Diaminononanoate:carbon-dioxide cyclo-ligase, EC 6.3.3.3
   ATP + CO2 + 7-8-Diaminononanoate -> 3 H+ + ADP + Phosphate + Dethiobiotin  (cytosol)
   Genes: PCC7424_4689

3. 6-Carboxyhexanoyl-CoA:L-alanine C-carboxyhexanoyltransferase, EC 2.3.1.47
   L-Alanine + H+ + Pimeloyl-CoA <-> CO2 + CoA + 8-Amino-7-oxononanoate  (cytosol)
   Genes: PCC7424_4834